Organism: Homo sapiens
Source: TRRUST v2
Content: regulatory links found by sentence-based text mining and checked by hand

Repressed targets (1):
- AR (androgen receptor): PMID 16120611

Targets, direction not stated (1):
- CTCF (CCCTC-binding factor): PMID 19956589

Transcription factor: FOXH1 (forkhead box H1)
